Organism: Bacillus subtilis 168
Source: SubtiWiki functional category

Genes and their functions:
- bdbA (BSU_21460): oxidative folding of proteins
   product: thiol-disulfide oxidoreductase
   localization: secreted (according to UniProt)
- bdbB (BSU_21440): oxidative folding of proteins
   product: thiol-disulfide oxidoreductase
   reaction: oxidative folding of sunA (together with bdbC)
   localization: cell membrane (according to UniProt)
- bdbC (BSU_33470): oxidative folding of proteins
   product: thiol-disulfide oxidoreductase
   reaction: formation of thiol disulfide bonds in comEC and comGC (together with bdbD) [PMID 11744713]; oxidative folding of sunA (together with bdbB)
   localization: cell membrane (according to Swiss-Prot)
- bdbD (BSU_33480): oxidative folding of proteins
   product: thiol-disulfide oxidoreductase
   reaction: formation of thiol disulfide bonds in comEC and comGC (together with bdbC) [PMID 11744713]
   cofactors: Ca (2+) [PMID 19535335]
   localization: membrane, faced to the outer side of the membrane [PMID 19535335]
- dnaJ (BSU_25460): protein quality control
   product: heat-shock protein (activation of dnaK)
   localization: cytoplasm (according to Swiss-Prot)
- dnaK (BSU_25470): protein quality control
   product: class I heat-shock protein (molecular chaperone)
   modification: phosphorylated on Tyr-601 by ptkA, dephosphorylated by ptpZ [PMID 27148221, 17726680]
   localization: cytoplasm (according to Swiss-Prot); membrane-proximal (Spotty) [PMID 16479537]; recruited to the membrane after ethanol stress [PMID 22268681]
- groEL (BSU_06030): protein folding and re-folding
   product: chaperonin, co-repressor for hrcA
   reaction: acts as co-repressor for hrcA
   modification: phosphorylated on Arg-35, Arg-116, and Arg-282 [PMID 31221751, 22517742]; phosphorylated on ser/ thr/ tyr [PMID 16493705], [PMID 17726680]
   localization: cytoplasm (according to Swiss-Prot); recruited to the membrane after ethanol stress [PMID 22268681]
   essential: yes
- groES (BSU_06020): protein folding and re-folding
   product: chaperonin
   modification: phosphorylated on Ser-36 [PMID 20509597]
   localization: cytoplasm (according to Swiss-Prot)
   essential: yes
- grpE (BSU_25480): control of dnaK activity
   product: heat-shock protein
   localization: Cytoplasm (Homogeneous) [PMID 16479537]
- htpG (BSU_39820): chaperone
   product: class III heat-shock protein (molecular chaperone)
   localization: cytoplasm (according to Swiss-Prot)
- ppiB (BSU_23360): protein folding
   product: peptidyl-prolyl isomerase
   EC: 5.2.1.8
   reaction: [protein]-peptidylproline (ω=180) => [protein]-peptidylproline (ω=0) (according to UniProt)
- tig (BSU_28230): protein folding
   product: trigger factor (prolyl isomerase)
   EC: 5.2.1.8
   reaction: [protein]-peptidylproline (=180) => [protein]-peptidylproline (=0) (according to UniProt)
   modification: phosphorylated on Arg-45, the phosphorylation interferes with tig binding to ribosomes [PMID 31221751]; phosphorylated on Arg-90 [PMID 22517742]; phosphorylated on ser/ thr/ tyr [PMID 16493705]

The category is: Chaperones/ protein folding

Parent categories: Information processing > Protein synthesis, modification and degradation
